Possible Homo sapiens genes, matched automatically to the figure's text: TRIM54

Caption: Export pathway for excess L-valine. The synthesis of L-alanine requires pyruvate and is catalyzed by the valine-pyruvate aminotransferase avtA. The predominant alanine racemase in the cell, dadX, is degradative and catalyzes the conversion of L-alanine to D-alanine. The respiratory-chain-associated dadA can further catabolite D-alanine to pyruvate which can enter the central metabolism, or in this case be used as substrate to further convert high concentrations of L-valine to L-alanine. alaE, an alanine-proton antiporter, facilitates the export of L-alanine out from the cytosol in exchange of a proton. ddlA/B, murD/F, and mtgA are all involved in biosynthesis of cell wall structural elements. PG, peptidoglycan; IM, inner membrane). Up-regulated genes in the pathway are represented in red.
Paper: Valine-Induced Isoleucine Starvation in Escherichia coli K-12 Studied by Spike-In Normalized RNA Sequencing. Bertil Gummesson, et al. Front Genet. 2020;11:144. PMC7066862, Figure 10
Pathway figure: Export pathway for excess L-valine
